MNXR149443: 2-Octaprenyl-3-methyl-6-methoxy-1,4-benzoquinone ,NADPH2:oxygen oxidoreductase

Reaction: 3-demethylubiquinol-8 + NADP(+) + H2O = 2-methoxy-5-methyl-6-all-trans-octaprenyl-1,4-benzoquinone + O2 + NADPH
Not balanced or not checked.
Compounds:
- 3-demethylubiquinol-8 (MNXM1363938; chebi:61705), C48H74O4, charge 0, SMILES COC1=C(O)C(C/C=C(\C)CC/C=C(\C)CC/C=C(\C)CC/C=C(\C)CC/C=C(\C)CC/C=C(\C)CC/C=C(\C)CCC=C(C)C)=C(C)C(O)=C1O
- NADP(+) (MNXM5; chebi:58349), C21H25N7O17P3, charge -3, SMILES NC(=O)C1=CC=C[N+]([C@@H]2O[C@H](COP(=O)([O-])OP(=O)([O-])OC[C@H]3O[C@@H](N4C=NC5=C4N=CN=C5N)[C@H](OP(=O)([O-])[O-])[C@@H]3O)[C@@H](O)[C@H]2O)=C1
- H2O (WATER; mnx:WATER), H2O, charge 0, SMILES [H]O[H]
- 2-methoxy-5-methyl-6-all-trans-octaprenyl-1,4-benzoquinone (MNXM1372536; chebi:28636), C48H72O3, charge 0, SMILES COC1=CC(=O)C(C)=C(C/C=C(\C)CC/C=C(\C)CC/C=C(\C)CC/C=C(\C)CC/C=C(\C)CC/C=C(\C)CC/C=C(\C)CCC=C(C)C)C1=O
- O2 (MNXM735438; chebi:15379), O2, charge 0, SMILES O=O
- NADPH (MNXM738702; chebi:57783), C21H26N7O17P3, charge -4, SMILES NC(=O)C1=CN([C@@H]2O[C@H](COP(=O)([O-])OP(=O)([O-])OC[C@H]3O[C@@H](N4C=NC5=C4N=CN=C5N)[C@H](OP(=O)([O-])[O-])[C@@H]3O)[C@@H](O)[C@H]2O)C=CC1
EC numbers: 1.14.13.-

The same reaction in each source database:
- ModelSEED rxn04139 (2-Octaprenyl-3-methyl-6-methoxy-1,4-benzoquinone ,NADPH2:oxygen oxidoreductase; 2-Octaprenyl-3-methyl-6-methoxy-1,4-benzoquinone ,NADPH2:oxygen; R06146): NADPH + O2 + 3 H+ + 2-Octaprenyl-3-methyl-6-methoxy-1,4-benzoquinone = H2O + NADP + 2-Octaprenyl-3-methyl-5-hydroxy-6-methoxy-1,4-benzoquinone
